Relations of Homo sapiens CSNK1E in Comparative Toxicogenomics Database, through Pathway Commons
Pathway Commons computed the links between genes from records about chemicals. Many just mean that two genes share a chemical or a treatment in the cited papers.

CSNK1E has its expression controlled by NOG [PMID 27188386]; PPARA [PMID 19710929].
CSNK1E has its state changed by AQP7 [PMID 11972053, 29109149]; AQP9 [PMID 11972053, 19341753, 29109149]; AS3MT [PMID 28537708, 29109149]; CTSL [PMID 23968587, 29109149]; GSTO1 [PMID 16930657, 29109149]; PNP [PMID 12928150, 19248796, 29109149]; SLCO1B1 [PMID 16479312, 29109149].
CSNK1E is affected by 17beta-estradiol [PMID 22574217]; 5-fluorouracil [PMID 16584549]; Copper [PMID 24690739]; FR900359 [PMID 37730182]; Nor-9-carboxy-delta9-THC [PMID 30521419]; Selenium [PMID 19244175]; Vitamin E [PMID 19244175]; aflatoxin B1 [PMID 19770486, 22100608]; all-trans-retinoic acid [PMID 33167477]; aristolochic acid A [PMID 33212167]; arsenite(3-) [PMID 29109149]; benzene [PMID 19162166]; benzo[a]pyrene diol epoxide I [PMID 19150397]; bisphenol A [PMID 20678512, 29275510, 31601247]; butan-1-ol [PMID 29432896]; caffeine [PMID 35688186]; cyclosporin A [PMID 25562108]; disodium selenite [PMID 18175754]; disulfiram [PMID 24690739]; dorsomorphin [PMID 27188386]; fulvestrant [PMID 31601247]; hydrogen peroxide [PMID 18951874]; isobutanol [PMID 29432896]; niclosamide [PMID 22576131]; phenobarbital [PMID 19159669].
CSNK1E is affected by pirinixic acid [PMID 19710929]; potassium dichromate [PMID 23718831]; sodium arsenite [PMID 25879800, 35314868]; sunitinib [PMID 31533062]; theophylline [PMID 18951874]; urethane [PMID 28818685]; valproic acid [PMID 23179753, 25979313, 26272509, 27188386]; vorinostat [PMID 27188386].
CSNK1E is in a complex with PPP1R15A.